ORC5-ORC1 complex
Homo sapiens, CORUM

Functions: DNA replication origin binding; nucleus; pre-replicative complex assembly involved in nuclear cell cycle DNA replication
Purification: anti bait coimmunoprecipitation
Reference: PMID 15448696

Subunits (2):
- ORC1 (origin recognition complex subunit 1): Origin recognition complex subunit 1
- ORC5 (origin recognition complex subunit 5): Origin recognition complex subunit 5
